Dabigatran
Homo sapiens, Comparative Toxicogenomics Database, MeSH D000069604

Dabigatran results in decreased expression of mRNA:
- ALDH1A2, EYA1, FOXC2, MEOX1, PAX3, TCF15, UNCX (PMID 31711903)

Dabigatran results in increased expression of mRNA:
- FGF8, HOXB9, NEUROG2, OLIG3, PAX6 (PMID 31711903)

Dabigatran results in decreased activity of protein:
- F2 (PMID 17911567)

Effects on cell and tissue processes:
- Dabigatran affects cell differentiation, in Embryo, Mammalian, Stem Cells (PMID 31711903)
- Dabigatran results in decreased cell population proliferation, in Embryo, Mammalian, Stem Cells (PMID 31711903)
